PDK4 (Homo sapiens): relations recorded in PhosphoSitePlus

PDK4 changes the state of PDHA1 [PMID 7499431, 7782287, 8798399, 9405293, 11092882, 11485553 and 129 more]; PDHA2 [PMID 7499431, 8798399, 9405293, 11485553, 11486000, 15491150 and 67 more].
PDK4 controls phosphorylation of PDHA1 [PMID 7782287, 11092882, 11485553, 11486000, 15302935, 16436377 and 122 more]; PDHA2 [PMID 16436377, 17494752, 18088087, 18212344, 18220336, 18669648 and 58 more].